# References for The CorA Metal Ion Transporter (MIT) Family (TC 1.A.35)

Bui, D.M., J. Gregan, E. Jarosch, A. Ragnini and R.J. Schweyen. (1999). The bacterial magnesium transporter CorA can functionally substitute for its putative homologue Mrs2p in the yeast inner mitochondrial membrane. J. Biol. Chem. 274: 20438-20443.
Da Costa, B.M., K. Cornish, and J.D. Keasling. (2007). Manipulation of intracellular magnesium levels in Saccharomyces cerevisiae with deletion of magnesium transporters. Appl. Microbiol. Biotechnol. 77: 411-425.
Graschopf, A., J.A. Stadler, M.K. Hoellerer, S. Eder, M. Sieghardt, S.D. Kohlwein, and R.J. Schweyen. (2001). The yeast plasma membrane protein Alr1 controls Mg2+ homeostasis and is subject to Mg2+-dependent control of its synthesis and degradation. J. Biol. Chem. 276: 16216-16222.
Hantke, K. (1997). Ferrous iron uptake by a magnesium transport system is toxic for Escherichia coli and Salmonella typhimurium. J. Bacteriol. 179: 6201-6204.
Kehres, D.G., C.H. Lawyer, and M.E. Maguire. (1998). The CorA magnesium transporter gene family. Microbial Comp. Genom. 3: 151-169.
Kolisek, M., G. Zsurka, J. Samaj, J. Weghuber, R.J. Schweyen, and M. Schweigel. (2003). Mrs2p is an essential component of the major electrophoretic Mg2+ influx system in mitochondria. EMBO J. 22: 1235-1244.
Lunin, V.V., E. Dobrovetsky, G. Khutoreskaya, R. Zhang, A. Joachimiak, D.A. Doyle, A. Bochkarev, M.E. Maguire, A.M. Edwards, and C.M. Koth. (2006). Crystal structure of the CorA Mg2+ transporter. Nature 440: 833-837.
MacDiarmid, C.W. and R.C. Gardner. (1998). Overexpression of the Saccharomyces cerevisiae magnesium transport system confers resistance to aluminum ion. J. Biol. Chem. 273: 1727-1732.
Papp, K.M. and M.E. Maguire. (2004). The CorA Mg2+ transporter does not transport Fe2+. J. Bacteriol. 186: 7653-7658.
Payandeh, J., C. Li, M. Ramjeesingh, E. Poduch, C.E. Bear, and E.F. Pai. (2008). Probing structure-function relationships and gating mechanisms in the CorA Mg2+ transport system. J. Biol. Chem. 283: 11721-11733.
Schindl, R., J. Weghuber, C. Romanin, and R.J. Schweyen. (2007). Mrs2p forms a high conductance Mg2+ selective channel in mitochondria. Biophys. J. 93: 3872-3883.
Smith, R.L. and M.E. Maguire. (1998). Microbial magnesium transport: unusual transporters searching for identity. Mol. Microbiol. 28: 217-226.
Smith, R.L., E. Gottlieb, L.M. Kucharski, and M.E. Maguire. (1998). Functional similarity between archaeal and bacterial CorA magnesium transporters. J. Bacteriol. 180: 2788-2791.
Smith, R.L., J.L. Banks, M.D. Snavely, and M.E. Maguire. (1993). Sequence and topology of the CorA magnesium transport systems of Salmonella typhimurium and Escherichia coli. Identification of a new class of transport protein. J. Biol. Chem. 268: 14071-14080.
Smith, R.L., M.A. Szegedy, L.M. Kucharski, C. Walker, R.M. Wiet, A. Redpath, M.T. Kaczmarek, and M.E. Maguire. (1998). The CorA Mg2+ transport protein of Salmonella typhimurium. Mutagenesis of conserved residues in the third membrane domain identifies a Mg2+ pore. J. Biol. Chem. 273: 28663-28669.
Tan, K., A. Sather, J.L. Robertson, S. Moy, B. Roux, and A. Joachimiak. (2009). Structure and electrostatic property of cytoplasmic domain of ZntB transporter. Protein. Sci. 18: 2043-2052.
ter Huurne, A.A., S. Muir, M. van Houten, B.A. van der Zeijst, W. Gaastra, and J.G. Kusters. (1994). Characterization of three putative Serpulina hyodysenteriae hemolysins. Microb Pathog. 16: 269-282.
Wang, S.Z., Y. Chen, Z.H. Sun, Q. Zhou, and S.F. Sui. (2006). Escherichia coli CorA periplasmic domain functions as a homotetramer to bind substrate. J. Biol. Chem. 281: 26813-26820.
Warren, M.A., L.M. Kucharski, A. Veenstra, L. Shi, P.F. Grulich, and M.E. Maguire. (2004). The CorA Mg2+ transporter is a homotetramer. J. Bacteriol. 186: 4605-4612.
Worlock, A.J. and R.L. Smith. (2002). ZntB is a novel Zn2+ transporter in Salmonella enterica serovar typhimurium. J. Bacteriol. 184: 4369-4373.